Pathway figure: Underlined molecular mechanism during mastitis development
Paper: Targeting Nrf2/KEAP1 signaling pathway using bioactive compounds to combat mastitis. Muhammad Zahoor Khan, et al. Front Immunol. 2025;16(NA). PMC11842335, F2
Automatic matches of the figure's words to Homo sapiens gene names (unchecked): CUL3, KEAP1, CAT, TNF

Caption: The underlined molecular mechanism during mastitis development. The LPS increased the ROS production. Elevated ROS disrupts the oxidant and antioxidant balance via blocking the entry of Nrf2 to nucleus. Additionally, elevated oxidative stress triggers the activation of NF-κB and apoptotic signaling pathways, leading to inflammatory changes, injury to mammary gland cells, and subsequent development of mastitis. Kelch-like ECH-associated protein 1 (KEAP1), tumor necrosis factor α (TNF-α), interleukin-1 β (IL-1β), and interleukin-6 (IL-6), nuclear factor erythroid 2-related factor 2 (Nrf2), cullin 3 (CUL3), heme oxygenase 1 (HO-1), antioxidant response elements (AREs), superoxide dismutase (SOD), catalase (CAT), glutathione peroxidase (GPX), and NAD(P)H quinone oxidoreductase 1 (NQO1)
